L-Oleandrosyl-oleandolide (cpd08789) in ModelSEED biochemistry

formula C27H46O10, charge 0, mass 530.0; SMILES CO[C@H]1C[C@H](O[C@H]2[C@H](C)[C@@H](O)[C@@H](C)C[C@@]3(CO3)C(=O)[C@H](C)[C@@H](O)[C@@H](C)[C@@H](C)OC(=O)[C@@H]2C)O[C@@H](C)[C@@H]1O; InChIKey WBLQSDZLJBWRPL-WQMXQYMNSA-N

Synonyms: (3R,5R,6S,7R,8R,11R,12S,13R,14S,15S)-6,14-dihydroxy-5,7,8,11,13,15-hexamethyl-4,10-dioxo-1,9-dioxaspiro[2.13]hexadec-12-yl 2,6-dideoxy-3-O-methyl-alpha-L-arabino-hexopyranoside

KEGG C11992; MetaCyc CPD-13825; ChEBI 29613

Formed in:
- S-Adenosyl-L-methionine + L-Olivosyl-oleandolide <=> S-Adenosyl-homocysteine + H+ + L-Oleandrosyl-oleandolide (rxn04317, EC 2.1.1.239)
- H2O [inside] + ATP [inside] + L-Oleandrosyl-oleandolide [inside] => ADP [inside] + Phosphate [inside] + H+ [inside] + L-Oleandrosyl-oleandolide [outside] (rxn18767, EC 3.6.3.44)
Consumed in:
- dTDP-D-desosamine + L-Oleandrosyl-oleandolide <=> H+ + dTDP + Romicil (rxn04318, EC 2.4.1.-)
- dTDP-alpha-D-desosamine + L-Oleandrosyl-oleandolide <=> H+ + dTDP + Romicil (rxn39725)